Reaction: NADH + trans-3-oxohex-4-enoyl-coa = trans-3-hydroxyhex-4-enoyl-coa + NAD(+)
Not balanced or not checked.
Compounds:
- NADH (MNXM10; chebi:57945), C21H27N7O14P2, charge -2, SMILES NC(=O)C1=CN([C@@H]2O[C@H](COP(=O)([O-])OP(=O)([O-])OC[C@H]3O[C@@H](N4C=NC5=C4N=CN=C5N)[C@H](O)[C@@H]3O)[C@@H](O)[C@H]2O)C=CC1
- trans-3-oxohex-4-enoyl-coa (MNXM13094; seedM:cpd16647)
- trans-3-hydroxyhex-4-enoyl-coa (MNXM13093; seedM:cpd16646)
- NAD(+) (MNXM8; chebi:57540), C21H26N7O14P2, charge -1, SMILES NC(=O)C1=CC=C[N+]([C@@H]2O[C@H](COP(=O)([O-])OP(=O)([O-])OC[C@H]3O[C@@H](N4C=NC5=C4N=CN=C5N)[C@H](O)[C@@H]3O)[C@@H](O)[C@H]2O)=C1

The same reaction in each source database:
- ModelSEED: NAD + trans-3-hydroxyhex-4-enoyl-coa = NADH + trans-3-oxohex-4-enoyl-coa

Names: hydroxyacyl-coa dehydrogenase (c6:1(c4)); C6:1(C4)-3HYDROXYCOA-DEHYDROGENASE-RXN

Source identifiers: ModelSEED rxn12290
MetaNetX MNXR136871
